Curated chemical-gene interactions, Comparative Toxicogenomics Database
Organism: Anolis carolinensis

The compound results in increased activity of protein:
- TRPA1 (PMID 22791718)

Compound: carvacrol (MeSH C073316)
